Pathway figure: Influenza viral degradation of cellular proteins involved in the interferon responses
Paper: Triggering Degradation of Host Cellular Proteins for Robust Propagation of Influenza Viruses. Chuan Xia, et al. Int J Mol Sci. 2024 May;25(9). PMC11083682, F2
Text mining of the figure suggests these Homo sapiens genes: IFNGR1, IFNGR2, IFNAR1, IFNAR2, IFNLR1, TRAF6, RNF5, MAVS, NBR1, TOLLIP, OTUB1, TYK2, JAK1, JAK2, PARP1, FBXO45, IRF9, STAT1, SOCS1, IRF3, DNMT3B

Caption: Schematic representation of the influenza viral degradation of cellular proteins involved in the interferon responses. (A) During influenza virus infection, the RIG-I-mediated signaling pathway is activated to promote the production of type I IFNs. Viral NS1 targets OTUB1, which is a key regulator of RIG-I for proteasomal degradation, therefore antagonizing the RIG-I activation. Viral NP and PB1 interact with MAVS, leading to the degradation of MAVS through autophagosomes with distinctive mechanisms, thereby blocking the MAVS-mediated activation of the downstream factors. The M1 protein of IDV interacts with TRAF6, which positively regulates MAVS and mediates the K48-linked ubiquitination of TRAF6, triggering the degradation of this protein. IAV NS1 induces the ubiquitination and degradation of SPL, resulting in an impaired activation of IKKε. PB1-F2 protein from influenza A/Brevig Mission/1/1918 (H1N1) strain binds to DDX3, which contributes to type I IFN induction, leading to the proteasomal degradation of this protein. (B) Influenza viral HA triggers the phosphorylation and ubiquitination of IFNAR1, leading to the degradation of this receptor. Cellular proteins CK1α and PARP1 are critical for HA-induced IFNAR1 degradation. IAV PB2 protein targets JAK1 for ubiquitination at lysine 859 and 860 (K859/860), while PA from H5 subtypes of IAV interacts with JAK1 and induces ubiquitination of JAK1 at K249. Both viral proteins are capable of triggering the ubiquitination-dependent degradation of JAK1, leading to impaired signaling transduction for all three types of interferons (type I, II, and III). IAV also upregulates SOCS1, which promotes proteasomal degradation of JAK1. Influenza viral NS1 interacts with DNA methyltransferase, DNMT3B, and induces the dissociation of DNMT3B from the promoter regulatory regions of the JAK-STAT regulator, transporting DNMT3B into the cytoplasm, followed by the ubiquitination and proteasomal degradation of this protein. Influenza virus infection upregulates the expression of an E3 ligase of IFNLR1 called FBXO45 by a yet-unidentified viral mechanism, which in turn mediates ubiquitination of IFNLR1, leading to the proteasome-dependent degradation of this receptor. Viral HA also induces the phosphorylation and ubiquitination of IFNGR1, resulting in the degradation of IFNGR1, thus suppressing the type II IFN-mediated antiviral defense
